dipotassium trioxohydroxytetrafluorotriborate
Mus musculus, Comparative Toxicogenomics Database, MeSH C561431

Effects on cell and tissue processes:
- dipotassium trioxohydroxytetrafluorotriborate results in decreased cell-substrate adhesion, in Melanocytes, Cell Line, Tumor (PMID 24939106)
- dipotassium trioxohydroxytetrafluorotriborate results in decreased cell-substrate adhesion, in Epithelial Cells, Cell Line, Tumor (PMID 24939106)
- dipotassium trioxohydroxytetrafluorotriborate results in decreased cell-substrate adhesion, in Breast, Cell Line, Tumor (PMID 24939106)
